MNXR114214: tyramine:L-glutamate gamma-ligase (ADP-forming)

Reaction: gamma-L-glutamyltyramine (MNXM146283) + H(+) (MNXM1) + ADP (MNXM40333) + phosphate (MNXM9) = ATP (MNXM3) + tyramine (MNXM603) + L-glutamate (MNXM741173)
Mass and charge balanced.
Compounds:
- gamma-L-glutamyltyramine (MNXM146283; chebi:83425), C13H18N2O4, charge 0, SMILES [NH3+][C@@H](CCC(=O)NCCC1=CC=C(O)C=C1)C(=O)[O-]
- H(+) (MNXM1; mnx:PROTON), H, charge 1, SMILES [H+]
- ADP (MNXM40333; chebi:456216), C10H12N5O10P2, charge -3, SMILES NC1=NC=NC2=C1N=CN2[C@@H]1O[C@H](COP(=O)([O-])OP(=O)([O-])[O-])[C@@H](O)[C@H]1O
- phosphate (MNXM9; chebi:43474), HO4P, charge -2, SMILES [H]OP(=O)([O-])[O-]
- ATP (MNXM3; chebi:30616), C10H12N5O13P3, charge -4, SMILES NC1=NC=NC2=C1N=CN2[C@@H]1O[C@H](COP(=O)([O-])OP(=O)([O-])OP(=O)([O-])[O-])[C@@H](O)[C@H]1O
- tyramine (MNXM603; chebi:327995), C8H12NO, charge 1, SMILES [NH3+]CCC1=CC=C(O)C=C1
- L-glutamate (MNXM741173; chebi:29985), C5H8NO4, charge -1, SMILES [NH3+][C@@H](CCC(=O)[O-])C(=O)[O-]
EC numbers: 6.3.4.24 (tyramine--L-glutamate ligase)

The same reaction in each source database:
- KEGG R10902 (tyramine:L-glutamate gamma-ligase (ADP-forming)): ATP + Tyramine + L-Glutamate <=> ADP + Orthophosphate + gamma-Glutamyltyramine
- MetaCyc RXN-15947: L-glutamate + tyramine + ATP => gamma-glutamyltyramine + ADP + phosphate + H+
- Rhea 43544: tyramine + L-glutamate + ATP = gamma-L-glutamyltyramine + ADP + phosphate + H(+)
- ModelSEED rxn47516: ATP + L-Glutamate + Tyramine = ADP + Phosphate + H+ + gamma-glutamyltyramine
